# B4galt7, xylosylprotein beta 1,4-galactosyltransferase, polypeptide 7 (Rattus norvegicus)

Lipid-related gene in the LIPID MAPS Proteome Database (LMP013516). Gene ID 364675. UniProt Q4FZU7.

Map Location: 17p14
KEGG pathways: Glycosaminoglycan biosynthesis - chondroitin sulfate / dermatan sulfate; Glycosaminoglycan biosynthesis - heparan sulfate / heparin; Glycosaminoglycan biosynthesis, linkage tetrasaccharide; Metabolic pathways
Reactome pathways: A tetrasaccharide linker sequence is required for GAG synthesis; Chondroitin sulfate/dermatan sulfate metabolism; Disease; Glycogen storage diseases; Glycosaminoglycan metabolism; Heparan sulfate/heparin (HS-GAG) metabolism; Metabolism; Metabolism of carbohydrates; MPS I - Hurler syndrome; MPS II - Hunter syndrome; MPS IIIA - Sanfilippo syndrome A; MPS IIIB - Sanfilippo syndrome B; MPS IIIC - Sanfilippo syndrome C; MPS IIID - Sanfilippo syndrome D; MPS IV - Morquio syndrome A; MPS IV - Morquio syndrome B; MPS IX - Natowicz syndrome; MPS VII - Sly syndrome; MPS VI - Maroteaux-Lamy syndrome; Mucopolysaccharidoses; Myoclonic epilepsy of Lafora
GO function: beta-N-acetylglucosaminylglycopeptide beta-1,4-galactosyltransferase activity (IEA); galactosyltransferase activity (ISS); manganese ion binding (IEA); xylosylprotein 4-beta-galactosyltransferase activity (ISS)
GO process: extracellular fibril organization (ISS); glycosaminoglycan biosynthetic process (ISS); negative regulation of fibroblast proliferation (ISS); protein N-linked glycosylation (IEA); proteoglycan metabolic process (ISS)
GO component: Golgi apparatus (ISS); integral component of membrane (ISS)
Domains: Beta-1,4-galactosyltransferase; Galactosyltransferase, C-terminal; Galactosyltransferase, N-terminal; Nucleotide-diphospho-sugar transferases